Pathway figure: Neurotrophic factor (NTFs) signaling pathways
Paper: The Role of Endogenous Neuroprotective Mechanisms in the Prevention of Retinal Ganglion Cells Degeneration. Marita Pietrucha-Dutczak, et al. Front Neurosci. 2018;12:834. PMC6262299, F2
Possible Homo sapiens genes, matched automatically to the figure's text: CNTF, NGF, BDNF, GDNF, RET, BAD

Caption: Neurotrophic factor (NTFs) signaling pathways. Brain-derived neurotrophic factor (BDNF), nerve growth factor (NGF), neurotrophin-3 (NT-3), and neurotrophin-4/5 (NT-4/5) bind to two families of receptors. Tropomyosin kinase (Trk) receptor binds with high affinity to promote cell survival via phospholipase C-γ (PLC-γ), phosphoinositide-3 kinase (PI3K) and mitogen-activated protein kinase (MAPK) pathways (light blue arrows). Binding of NTFs to low affinity p75 receptor activates cell death through the JNK pathway (light blue and red arrows). Ciliary neurotrophic factor (CNTF) binding to CNTFRα receptor and two subunits – gp130 and leukemia inhibitory factor (LIFRβ) activate the Janus kinase/signal transducer and activator of transcription (JAK/STAT) (blue-violet arrows), MAPK and PI3K pathways (dark blue arrows). Binding of glial cell line-derived neurotrophic factor (GDNF) to the GDNFα receptor and tyrosine kinase RET receptor stimulates PLC-γ, MAPK and PI3K pathways (green arrows). Akt controls the activities of several proteins important in promoting cell survival, including substrates that directly regulate the caspase cascade, such as BAD. Phosphorylated BAD prevents its proapoptotic actions () (red arrows). The pathway illustration was based on Reactome (https://reactome.org/ PMID: 29145629, PMID: 29077811). Represents the pathways responsible for endogenous cell-rescue mechanisms in glaucoma; these pathways were significantly activated when IOP was elevated, but decreased to baseline levels when IOP was lowered (; ).
